Some small molecules and signaling pathways promoting the development of the nervous system (based on the poster https://www
Using Small Molecules to Reprogram RPE Cells in Regenerative Medicine for Degenerative Eye Disease. Lyubov A. Rzhanova, et al. Cells. 2024 Dec;13(23). PMC11640686, F2

Some small molecules and signaling pathways promoting the development of the nervous system (based on the poster https://www.stemcell.com/media/files/wallchart/WA10014-Small_Molecules_Big_Impact.pdf (accessed on 16 November 2024)). Notes: The transforming growth factor β (TGFβ) is involved in a whole range of biological functions, from cell growth to cell differentiation and apoptosis. SMAD1, 2, 3, 5, and 8 are receptor-regulated SMADs. They bind to membrane-bound serine/threonine receptors and are activated by the kinase activity of the receptors. SMAD4 acts as a cofactor that binds to activated R-SMADS (SMADs) forming a complex that translocates into the nucleus [63]. Pathway inhibitors: SB431542, LY364947, RepSox, Dorsomorphin, LDN193189. The Notch signaling pathway regulates cell proliferation, cell fate, differentiation, and cell death in all metazoans. The Notch pathway is activated when Delta or Jagged ligands on neighboring cells activate cleavage of the receptor releasing the Notch intracellular domain (NICD). The Notch pathway plays a role in specifying neural subtypes [64]. Pathway inhibitors: DAPT, LY411575. Fibroblast growth factor (FGF) signaling regulates several developmental processes, including cellular proliferation, differentiation, migration, morphogenesis, and patterning. FGF signaling via MEK/ERK is critical for self-renewal and proliferation of human PSCs [65]. The WNT signaling pathway is an ancient and evolutionarily conserved pathway that regulates crucial aspects of cell fate determination, cell migration, cell polarity, neural patterning, and organogenesis during embryonic development [66]. Pathway activators: CHIR99021, SB216763; pathway inhibitors: IWR-1-endo. The Hedgehog (Shh) pathway is important in post-embryonic tissue regeneration and repair processes. Specifically, Shh signaling is implicated in the induction of multifarious neuronal populations in central nervous system [67]. Pathway activators: Purmorphamine, SAg. The RHO/ROCK pathway regulates cytoskeletal dynamics and plays an important role in cell adhesion, proliferation, motility, contraction, and apoptosis. Loss of cadherin or integrin binding activates the Rho pathway in human PSCs, leading to anoikis [68]. Pathway inhibitors: Y-27632, thiazovivin. The 3′,5′-cyclic adenosine monophosphate (cAMP) is a second messenger important in reprogramming and differentiation for many cell subtypes [69]. Pathway activator: forskolin. The protein kinase C (PKC) family of kinases is commonly activated by diacylglycerol (DAG) and calcium and is involved in several signaling pathways that can regulate differentiation [70]. Pathway activators: prostaglandin E2, (−)-Indolactam V; pathway inhibitors: HA-100, GO6983. Retinoic acid (RA) is a potent morphogen required for embryonic development. RA acts in a paracrine fashion to shape the developing eye and is essential for normal optic vesicle and anterior segment formation [71]. Activators: 9-cis retinoic acid, all-trans retinoic acid, CD437, TTNPB. RAR, RXR -RA receptors. Epigenetic marks such as acetylation (Ac) of histones and methylation (Me) of histones or DNA serve to induce or inhibit gene expression in a heritable manner. Global changes in epigenetic marks are critical for reprogramming [35]. DNA Methyltransferase inhibitors: RG108; histone methyltransferase inhibitors: BIX01294; histone demethylase inhibitors: tranylcypromine; histone acetyltransferase inhibitors: garcinol; histone deacetylase inhibitors: sodium butyrate, trichostatin A, valproic acid

Text mining of the figure suggests these Homo sapiens genes: TGFBI, NODAL, SMAD2, SMAD4, SMO, MTOR, CAT
